YBR238C (SGD:S000000442)
Organism: Saccharomyces cerevisiae S288C
Type: Gene Ontology causal activity model

Annotated activities:
- AAG1 has mRNA binding [PMID 23222640]
- AAG1 acts causally upstream of or within TORC1 signaling [PMID 38713053]
- AAG1 acts in aerobic respiration [PMID 17194787]
Other statements:
- AAG1 (located in P-body) [PMID 23222640]
- AAG1 (located in cytoplasm) [PMID 14562095]
- AAG1 (located in mitochondrial membrane) [PMID 17194787]
- AAG1 (located in mitochondrion) [PMID 14562095]